MiR-17 family miRNAs are predicted to target the p21/CDK/E2F1 pathway to modulate the G1/S transition of the cell cycle under oxidative stress
Oxidative Stress Down-Regulates MiR-20b-5p, MiR-106a-5p and E2F1 Expression to Suppress the G1/S Transition of the Cell Cycle in Multipotent Stromal Cells. Lihui Tai, et al. Int J Med Sci. 2020;17(4):457-470. PMC7053300, F5

MiR-17 family miRNAs are predicted to target the p21/CDK/E2F1 pathway to modulate the G1/S transition of the cell cycle under oxidative stress. Blunted red lines indicate bioinformatics-predicted negative regulation by the miR-17 family miRNAs; asterisks indicate miRNAs that were further analyzed in this study. R: the restricted entry point of the cell cycle. The thick red cross denotes block in DNA synthesis.

Possible Homo sapiens genes, matched automatically to the figure's text: SMAD3, SMAD4, CDK6, CDK4, CCND1, CCND2, RB1, RBL1, RBL2, E2F1
